inner ear morphogenesis enabled by pi4kb Drer
GO-CAM causal activity model. Organism: Danio rerio.
Gene products: pi4kb

Activities:
1. activity of pi4kb [mutant phenotype: PMID 33358777]
   is causally upstream of or within inner ear morphogenesis [mutant phenotype: PMID 33358777]